Effect of miR-135a on the epithelial-mesenchymal transition (EMT)
MiR-135a biogenesis and regulation in malignancy: a new hope for cancer research and therapy. Zhe Cao, et al. Cancer Biol Med. 2020 Aug 15;17(3):569-582. PMC7476096, F4

The effect of miR-135a on the epithelial-mesenchymal transition (EMT). The role of miR-135a on the EMT was contradictory. The miR-135a inhibited the EMT by decreasing KLF8 and N-cadherin, and increased the epithelial marker, E-cadherin. In contrast, miR-135a promoted the EMT via upregulating Snail and activating the Wnt/β-catenin pathway.

Text mining of the figure suggests these Homo sapiens genes: KLF8, CTNNB1, CDH2, CDH1
